Human placental mesenchymal stem cells regulate inflammation via the NF‑KB signaling pathway
Human placental mesenchymal stem cells regulate inflammation via the NF‑κB signaling pathway. Youyi Liu, et al. Exp Ther Med. 2022 Nov;24(5):654. PMC9475348, F6

Roles of HPL-MSCs in LPS-induced macrophage inflammation. HPL-MSC, human placenta-derived mesenchymal stem cell; LPS, lipopolysaccharide; TLR4, toll-like receptor-4; p, phosphorylated; IL, interleukin; TNF, tumor necrosis factor; iNOS, inducible nitric oxide synthase.

Possible Homo sapiens genes, matched automatically to the figure's text: TLR4, IL1B, BAX
